Pathway figure: Copper is closely associated with various forms of PCD
Paper: The emerging role of cuproptosis in spinal cord injury. Daoran Xu, et al. Front Immunol. 2025;16(NA). PMC12206656, F4
Possible Homo sapiens genes, matched automatically to the figure's text: RIPK3, ZBP1, NLRP3, GPX4, DLAT, FES, MTOR, PINK1, GSDMD

Caption: Copper is closely associated with various forms of PCD. On the one hand, an excess of copper can enhance p53 expression and ROS levels or initiate inflammation, causing cell apoptosis. On the other hand, copper exposure increases ROS levels or reduces GPX4 expression, which subsequently leads to ferroptosis or pyroptosis via specific pathways. It has been shown that copper induces necroptosis mediated by ZBP1. Furthermore, copper can also trigger autophagy and mitophagy by inhibiting the AMPK/mTOR pathway or activating the PINK1/Parkin signaling pathway, respectively. It is noteworthy that recent research has shown copper could induce cuproptosis, a newly discovered cell death type, characterized by the accumulation of lipoylated proteins and the depletion of Fe-S clusters. Possible connections are shown with dashed arrows
